Compound: Demethylisoalangiside
KEGG compound C11814

Properties
- Formula: C24H29NO10
- Exact mass: 491.1791
- Mol weight: 491.49

Reactions
- Deacetylisoipecoside <=> Demethylisoalangiside (R05889)
- Demethylisoalangiside <=> Isoalangiside (R05890)

Pathways
- Isoquinoline alkaloid biosynthesis (map00950)

Classification
- Phytochemical compounds > Alkaloids > Alkaloids derived from tyrosine > Isoquinoline alkaloids

Cross-references
- PubChem: 13978
- KNApSAcK: C00027342
